Targeted Glucose or Glutamine Metabolic Therapy Combined With PD-1/PD-L1 Checkpoint Blockade Immunotherapy for the Treatment of Tumors - Mechanisms and Strategies
Targeted Glucose or Glutamine Metabolic Therapy Combined With PD-1/PD-L1 Checkpoint Blockade Immunotherapy for the Treatment of Tumors - Mechanisms and Strategies. Guofeng Ma, et al. Front Oncol. 2021;11:697894. PMC8314994, F1

Metabolism affects tumor immune escape, and the PD-1/PD-L1 immune checkpoint regulates metabolic pathways. Glucose and glutamine metabolism upregulate the expression of PD-L1 in tumor cells via the EGFR/ERK/C-Jun pathway. Inhibition of glutamine use in tumor cells increases PD-L1 expression by reducing the levels of GSH, inhibiting the SERCA activation, and increasing cytosolic Ca2+ levels and CaMKII phosphorylation, which further activates the downstream NF-κB signalling pathway. Targeting glutamine metabolism can inhibit the production of immune cells negatively affecting the immune response (IMCs, MDSCs and Treg cells) and upregulate the function of Teff cells, thereby enhancing the antitumor immune response. Activation of the PD-L1/PD-1 signalling pathway promotes aerobic glycolysis (i.e., the Warburg effect) in tumor cells, inhibits glucose metabolism in Teff cells by stimulating the PI3K-AKT-mTOR signalling pathway, and produces synergistic inhibition of the antitumor response.
